Organism: Schizosaccharomyces pombe
Source: Gene Ontology annotations (PomBase)

Targets (1):
- ryh1 (SPAC4C5.02c), Rab family GTPase Ryh1: target of guanyl-nucleotide exchange factor activity, experiment, during or as part of positive regulation of TORC2 signaling, PMID 21035342

Protein: ric1
Regulator gene: SPAC1851.04c, Rab-specific(Ryh1/Ypt6) Ric1-Rgp1 guanyl-nucleotide exchange factor subunit Ric1/Sat4
